Organism: Escherichia fergusonii (strain ATCC 35469 / DSM 13698 / CCUG 18766 / IAM 14443 / JCM 21226 / LMG 7866 / NBRC 102419 / NCTC 12128 / CDC 0568-73)

Member: Galactokinase, gene galK (EFER_2352), UniProt B7LK02, EC 2.7.1.6
  alpha-D-galactose + ATP = alpha-D-galactose 1-phosphate + ADP + H(+) [RHEA:13553]
  Location: Cytoplasm
  Function: Catalyzes the transfer of the gamma-phosphate of ATP to D-galactose to form alpha-D-galactose-1-phosphate (Gal-1-P).
  Evidence for the pathway: by sequence model

Pathway: galactose metabolism (carbohydrate metabolism) in Escherichia fergusonii (strain ATCC 35469 / DSM 13698 / CCUG 18766 / IAM 14443 / JCM 21226 / LMG 7866 / NBRC 102419 / NCTC 12128 / CDC 0568-73).
